Pathway: dUMP biosynthesis
Organism: Bartonella quintana (strain Toulouse) (Rochalimaea quintana)

Class: Pyrimidine metabolism

Sub-pathway: dUMP from dCTP (dUTP route)
Step 2 of 2: Deoxyuridine 5'-triphosphate nucleotidohydrolase, gene dut (BQ11670), UniProt Q6FYR2, EC 3.6.1.23
  dUTP + H2O = dUMP + diphosphate + H(+) [RHEA:10248]
  Cofactors: Mg(2+)
  Function: This enzyme is involved in nucleotide metabolism: it produces dUMP, the immediate precursor of thymidine nucleotides and it decreases the intracellular concentration of dUTP so that uracil cannot be incorporated into DNA.
  Evidence for the pathway: by sequence model
